Proposed model for SlPIF4 positively regulating tomato cold tolerance by integrating light and temperature signals
Crosstalk of PIF4 and DELLA modulates CBF transcript and hormone homeostasis in cold response in tomato. Feng Wang, et al. Plant Biotechnol J. 2020 Apr;18(4):1041-1055. PMC7061876, F10

A proposed model for SlPIF4 positively regulating tomato cold tolerance by integrating light and temperature signals. Briefly, L‐R/FR and low temperature induce SlPIF4 protein accumulation via a phyA‐dependent pathway under cold stress. SlPIF4 not only directly activates CBF expression but also associates with the promoter of the SlGAI4 gene and activates its transcription, promoting ABA and JA biosynthesis and CBF expression. Thus, SlPIF4 is a positive regulator in L‐R/FR‐induced cold tolerance in tomato. SlGAI4, a DELLA protein, acts downstream of SlPIF4 and positively regulates L‐R/FR‐induced cold tolerance. Interestingly, when large amounts of SlGAI4 protein accumulate during cold stress, it represses SlPIF4 accumulation in a negative feedback manner.

Text mining of the figure suggests these Homo sapiens genes: CCR1
